Relations of Homo sapiens APBA2 in Comparative Toxicogenomics Database, through Pathway Commons
Gene-to-gene relations here were derived automatically, often by joining two papers through a shared chemical. They need not mean that one gene acts on the other.

APBA2 has its expression controlled by NOG [PMID 27188386].
APBA2 has its state changed by ABCB1 [PMID 25728017, 28903495]; ALAD [PMID 16341691, 19515364, 20510440, 28903495, 30025905, 30081045]; ALDH2 [PMID 28212632, 28903495]; BACH1 [PMID 28903495, 36096218]; GCLM [PMID 25728017, 28903495]; GSTT1 [PMID 25728017, 28903495]; HECTD4 [PMID 28212632, 28903495]; MT2A [PMID 22005883, 28903495]; MYL2 [PMID 28212632, 28903495]; SLC11A2 [PMID 25483413, 28903495]; SLC4A7 [PMID 17687451, 28903495]; STIM1 [PMID 24953315, 28903495]; TRPC1 [PMID 24953315, 28903495]; VDR [PMID 19515364, 20692022, 23433214, 28903495].
APBA2 is affected by Copper [PMID 20971185]; FR900359 [PMID 37730182]; N(alpha)-methyl-L-tryptophan [PMID 31054353]; acrylamide [PMID 32763439]; aflatoxin B1 [PMID 27153756, 30157460]; aristolochic acid A [PMID 33212167]; atrazine [PMID 22378314]; benzo[a]pyrene [PMID 27901495]; bis(2-ethylhexyl) phthalate [PMID 31163220]; butanal [PMID 26079696]; calcitriol [PMID 26485663]; dorsomorphin [PMID 27188386]; doxorubicin [PMID 29803840]; entinostat [PMID 26272509, 27188386]; lead(0) [PMID 28903495]; mercury dibromide [PMID 26272509, 27188386]; methylmercury chloride [PMID 28001369]; nickel sulfate [PMID 22714537]; phenylmercury acetate [PMID 26272509, 27188386]; potassium chromate [PMID 22714537]; valproic acid [PMID 23179753, 23527032, 24935251, 25979313, 26272509, 27188386 and 1 more]; vorinostat [PMID 27188386].